Biomass composition in an organism that the file does not name
Subsystem of OptFlux repository model iVW583, a genome-scale metabolic model of an organism that the file does not name. It holds 10 reactions.

- 10.91 ATP + 0.4821 DAMP + 1.1217 DCMP + 1.1217 DGMP + 0.4821 DTMP -> 10.91 ADP + DNA + 10.91 PI in the cytoplasm. DNA, no gene assigned.
- 0.5991 ALA + 0.295 ARG + 0.295 ASN + 0.6989 ASP + 39.03 ATP + 0.1634 CYS + 0.5809 GLN + 0.5809 GLU + 0.7625 GLY + 0.2451 HIS + 0.4629 ILE + 0.8079 LEU + 0.4811 LYS + 0.1362 MET + 0.3359 PHE + 0.4992 PRO + 0.4539 SER + 0.5719 THR + 0.0908 TRP + 0.2723 TYR + 0.7443 VAL -> 39.03 ADP + 39.03 PI + PROTEIN in the cytoplasm. PROTEIN, no gene assigned.
- 0.092 CL + 0.9854 PE + 0.2365 PHI -> PHOSPHOLIPID in the cytoplasm. PHOSPHOLIPID, no gene assigned.
- 0.0426 C140ACP + 0.132 C150ACP + 0.0543 C151ACP + 0.456 C160ACP + 0.1157 C161ACP + 0.0776 C170ACP + 0.0724 C171ACP + GL3P + 0.0227 MC160ACP + 0.0288 MC170ACP -> ACP + AGL3P in the cytoplasm. ACYL-SN-GLYCEROL-3-PHOSPHATE, no gene assigned.
- AGL3P + 0.0426 C140ACP + 0.132 C150ACP + 0.0543 C151ACP + 0.456 C160ACP + 0.1157 C161ACP + 0.0776 C170ACP + 0.0724 C171ACP + 0.0227 MC160ACP + 0.0288 MC170ACP -> ACP + PA in the cytoplasm. PHOSPHATIDATE, no gene assigned.
- 1.24 ATP + 0.1586 C140ACP + 0.4914 C150ACP + 0.2022 C151ACP + 1.6979 C160ACP + 0.4307 C161ACP + 0.2888 C170ACP + 0.2697 C171ACP + 0.0845 MC160ACP + 0.1071 MC170ACP -> 1.24 ADP + 1.24 PI + TAG in the cytoplasm. TRIACYLGLYCEROL, no gene assigned.
- 1.8999 ALA + 5.03 ATP + 1.0145 DGLUTAMATE + 0.9727 GLY + 1.1399 MDAPIM + 1.1969 UDPNAGLU + 1.0069 UDPNAM -> 5.03 ADP + PEPTIDOGLYCAN + 5.03 PI + 1.1969 UDP + 1.0069 UMP in the cytoplasm. PEPTIDOGLYCAN, no gene assigned.
- 0.8069 AMP + 7.39 ATP + 0.6162 CMP + 0.9927 GMP + 0.6651 UMP -> 7.39 ADP + 7.39 PI + RNA in the cytoplasm. RNA, no gene assigned.
- 3.7916 UDPGAL + 1.8958 UDPNAGLU -> CARBOHYDRATES + 5.6874 PI + 5.6874 UDP in the cytoplasm. CARBOHYDRATE, no gene assigned.
- 0.13 ATP + 0.1294 LYS + 0.5177 POLYGP + 0.1294 UDPNAGLU -> 0.13 ADP + 0.13 PI + TEICH + 0.1294 UDP in the cytoplasm. Teichoic acid, no gene assigned.